enviPath rule 5-Hydroxyoxepan-2-one derivative > 5-(2-Hydroxyethyl)oxolan-2-one derivative: [#8:8]([H])-[#6:5]1[#6:6][#6:7]([H])([H])[#8:1][#6:2](=[O:9])[#6:3]([H])([H])[#6:4]1>>[#8:8]-[#6:7]-[#6:6]-[#6:5]-1-[#6:4]-[#6:3]-[#6:2](=[O:9])-[#8:1]-1

[#8:8]([H])-[#6:5]1[#6:6][#6:7]([H])([H])[#8:1][#6:2](=[O:9])[#6:3]([H])([H])[#6:4]1
[#8:8]-[#6:7]-[#6:6]-[#6:5]-1-[#6:4]-[#6:3]-[#6:2](=[O:9])-[#8:1]-1